# DNMT1-RB1-HDAC1-E2F1 complex

Organism: Homo sapiens

## Subunits
DNA (cytosine-5)-methyltransferase 1 (DNMT1, UniProt P26358), EC 2.1.1.37. Methylates CpG residues. Preferentially methylates hemimethylated DNA. Associates with DNA replication sites in S phase maintaining the methylation pattern in the newly synthesized strand, that is essential for epigenetic inheritance. Associates with chromatin during G2 and M phases to maintain DNA methylation independently of replication. It is responsible for maintaining methylation patterns established in development. DNA methylation is coordinated with methylation of histones. Mediates transcriptional repression by direct binding to HDAC2. In association with DNMT3B and via the recruitment of CTCFL/BORIS, involved in activation of BAG1 gene expression by modulating dimethylation of promoter histone H3 at H3K4 and H3K9.
Transcription factor E2F1 (E2F1, UniProt Q01094). Transcription activator that binds DNA cooperatively with DP proteins through the E2 recognition site, 5'-TTTC[CG]CGC-3' found in the promoter region of a number of genes whose products are involved in cell cycle regulation or in DNA replication. The DRTF1/E2F complex functions in the control of cell-cycle progression from G1 to S phase. E2F1 binds preferentially RB1 in a cell-cycle dependent manner. It can mediate both cell proliferation and TP53/p53-dependent apoptosis. Blocks adipocyte differentiation by binding to specific promoters repressing CEBPA binding to its target gene promoters (PubMed:20176812). Positively regulates transcription of RRP1B (PubMed:20040599).
Histone deacetylase 1 (HDAC1, UniProt Q13547), EC 3.5.1.98. Responsible for the deacetylation of lysine residues on the N-terminal part of the core histones (H2A, H2B, H3 and H4). Histone deacetylation gives a tag for epigenetic repression and plays an important role in transcriptional regulation, cell cycle progression and developmental events. Histone deacetylases act via the formation of large multiprotein complexes. Deacetylates SP proteins, SP1 and SP3, and regulates their function. Component of the BRG1-RB1-HDAC1 complex, which negatively regulates the CREST-mediated transcription in resting neurons. Upon calcium stimulation, HDAC1 is released from the complex and CREBBP is recruited, which facilitates transcriptional activation. Deacetylates TSHZ3 and regulates its transcriptional repressor activity. Deacetylates 'Lys-310' in RELA and thereby inhibits the transcriptional activity of NF-kappa-B. Deacetylates NR1D2 and abrogates the effect of KAT5-mediated relieving of NR1D2 transcription repression activity. Component of a RCOR/GFI/KDM1A/HDAC complex that suppresses, via histone deacetylase (HDAC) recruitment, a number of genes implicated in multilineage blood cell development. Involved in CIART-mediated transcriptional repression of the circadian transcriptional activator: CLOCK-ARNTL/BMAL1 heterodimer. Required for the transcriptional repression of circadian target genes, such as PER1, mediated by the large PER complex or CRY1 through histone deacetylation.
Retinoblastoma-associated protein (RB1, UniProt P06400). Key regulator of entry into cell division that acts as a tumor suppressor. Promotes G0-G1 transition when phosphorylated by CDK3/cyclin-C. Acts as a transcription repressor of E2F1 target genes. The underphosphorylated, active form of RB1 interacts with E2F1 and represses its transcription activity, leading to cell cycle arrest. Directly involved in heterochromatin formation by maintaining overall chromatin structure and, in particular, that of constitutive heterochromatin by stabilizing histone methylation. Recruits and targets histone methyltransferases SUV39H1, KMT5B and KMT5C, leading to epigenetic transcriptional repression. Controls histone H4 'Lys-20' trimethylation. Inhibits the intrinsic kinase activity of TAF1. Mediates transcriptional repression by SMARCA4/BRG1 by recruiting a histone deacetylase (HDAC) complex to the c-FOS promoter. In resting neurons, transcription of the c-FOS promoter is inhibited by BRG1-dependent recruitment of a phospho-RB1-HDAC1 repressor complex. Upon calcium influx, RB1 is dephosphorylated by calcineurin, which leads to release of the repressor complex (By similarity). In case of viral infections, interactions with SV40 large T antigen, HPV E7 protein or adenovirus E1A protein induce the disassembly of RB1-E2F1 complex thereby disrupting RB1's activity.